Reaction: alpha-D-glucose [side 1] + H(+) [side 1] + ADP [side 1] + phosphate [side 1] = alpha-D-glucose [side 2] + ATP [side 1] + H2O [side 1]
Mass and charge balanced. Transport between compartments.
Compounds:
- alpha-D-glucose (MNXM1105027; chebi:17925), C6H12O6, charge 0, SMILES OC[C@H]1O[C@H](O)[C@H](O)[C@@H](O)[C@@H]1O
- H(+) (MNXM1; mnx:PROTON), H, charge 1, SMILES [H+]
- ADP (MNXM40333; chebi:456216), C10H12N5O10P2, charge -3, SMILES NC1=NC=NC2=C1N=CN2[C@@H]1O[C@H](COP(=O)([O-])OP(=O)([O-])[O-])[C@@H](O)[C@H]1O
- phosphate (MNXM9; chebi:43474), HO4P, charge -2, SMILES [H]OP(=O)([O-])[O-]
- ATP (MNXM3; chebi:30616), C10H12N5O13P3, charge -4, SMILES NC1=NC=NC2=C1N=CN2[C@@H]1O[C@H](COP(=O)([O-])OP(=O)([O-])OP(=O)([O-])[O-])[C@@H](O)[C@H]1O
- H2O (WATER; mnx:WATER), H2O, charge 0, SMILES [H]O[H]

The same reaction in each source database:
- ModelSEED: H2O [inside] + ATP [inside] + alpha-D-Glucose [outside] = ADP [inside] + Phosphate [inside] + H+ [inside] + alpha-D-Glucose [inside]

Names: monosaccharide-transporting ATPase; 3.6.3.17-RXN.ce.metaexp.ALPHA-GLUCOSE_ALPHA-GLUCOSE; ATP phosphohydrolase (monosaccharide-importing)
EC numbers: 3.6.3.17 (Transferred entry: 7.5.2.8)
Source identifiers: ModelSEED rxn18361
MetaNetX MNXR174684
